APC/C:Cdc20 mediated degradation of mitotic proteins

Organism: Homo sapiens
Source: Reactome R-HSA-176409; GO: regulation of exit from mitosis (GO:0007096)

Parent pathway: Activation of APC/C and APC/C:Cdc20 mediated degradation of mitotic proteins
Child pathways:
- APC:Cdc20 mediated degradation of cell cycle proteins prior to satisfation of the cell cycle checkpoint
- APC/C:Cdc20 mediated degradation of Cyclin B
- APC/C:Cdc20 mediated degradation of Securin

Following phosphorylation of the APC/C core subunits by mitotic kinases, the activating protein, Cdc20 is recruited to the APC and promotes the multiubiquitination and subsequent degradation of the mitotic cyclins (Cyclin A and Cyclin B) as well as the protein securin which functions in sister chromatid cohesion. Timely degradation of these proteins is essential for sister chromatid separation and the proper timing of exit from mitosis (See Zachariae and Nasmyth, 1999). Cdc20 is degraded late in mitosis (Reviewed in Owens and Hoyt, 2005)
References, PMID: 10465783, 15949434

Steps:

Step 1: Activation of APC/C:Cdc20 by dissociation of Cdc20:phospho-APC/C from Cdc20:phospho-APC/C:Mad2:Bub3:BubR1
One model ( the direct inhibition model) describing the inhibition of the APC/C during the mitotic spindle checkpoint suggests that the association of the hBUBR1:hBUB3:MAD2*:CDC20 mitotic checkpoint complex (MCC) with APC/C results in the inactivation of APC/C. The affinity between MCC and APC/C is not high, thus inhibition is readily reversible when the mitotic spindle checkpoint has been satisfied.
Reaction: MCC:APC/C complex -> hBUBR1:hBUB3:MAD2* complex + CDC20:p-APC/C
Location: cytosol
Where:
  MCC:APC/C complex = complex of phosphorylated anaphase promoting complex (APC/C), hBUBR1:hBUB3:MAD2*:CDC20 complex
  phosphorylated anaphase promoting complex (APC/C) = complex of UBE2C, UBE2S, ANAPC4, ANAPC10, ANAPC16, CDC16, UBE2D1, ANAPC15, ANAPC2, ANAPC1, UBE2E1, ANAPC7, CDC27, CDC23, Cdc26, ANAPC11, ANAPC5
  hBUBR1:hBUB3:MAD2*:CDC20 complex = complex of CDC20, BUB1B, BUB3, Activated MAD2L1
  hBUBR1:hBUB3:MAD2* complex = complex of BUB1B, BUB3, Activated MAD2L1
  CDC20:p-APC/C = complex of CDC20, phosphorylated anaphase promoting complex (APC/C)
References, PMID: 11535616
Follows, from another pathway: Binding of the MCC complex to the APC/C complex (in Inactivation of APC/C via direct inhibition of the APC/C complex); Degradation multiubiquitinated Cyclin A (in Cdc20:Phospho-APC/C mediated degradation of Cyclin A)
Leads on, in another pathway, to: Association of Cyclin B:Cdc2 with Cdc20:APC/C complex (in APC/C:Cdc20 mediated degradation of Cyclin B); Dissociation of Cdc20 from APC/C complex (in Conversion from APC/C:Cdc20 to APC/C:Cdh1 in late anaphase); Association of Securin with Cdc20:APC/C complex (in Separation of Sister Chromatids)

Participating genes (sub-pathways included) (63): ADRM1, ANAPC1, ANAPC10, ANAPC11, ANAPC15, ANAPC16, ANAPC2, ANAPC4, ANAPC5, ANAPC7, BUB1B, BUB3, CCNA1, CCNA2, CCNB1, CDC16, CDC20, CDC23, CDC26, CDC27, CDK1, MAD2L1, NEK2, PSMA1, PSMA2, PSMA3, PSMA4, PSMA5, PSMA6, PSMA7, PSMB1, PSMB2, PSMB3, PSMB4, PSMB5, PSMB6, PSMB7, PSMC1, PSMC2, PSMC3, PSMC4, PSMC5, PSMC6, PSMD1, PSMD11, PSMD12, PSMD13, PSMD14, PSMD2, PSMD3, PSMD6, PSMD7, PSMD8, PTTG1, RPS27A, SEM1, UBA52, UBB, UBC, UBE2C, UBE2D1, UBE2E1, UBE2S